Automatic matches of the figure's words to Homo sapiens gene names (unchecked): TNF, AN, ACD

Caption: Metabolite pathway analysis with Pearson correlation coefficient only edges corresponding to correlations whose similarity was less than 0.5 are shown. (A) Metabolite pathway analysis between M3 and M20. (B) Metabolite pathway analysis between M20 and F20. The upward adjustment is red; the downward adjustment is green. The edges red solid line represents positive correlation, and the green solid line represents negative correlation. The line between metabolism–protein and protein–protein is indicated by a black dotted line.
Paper: Study on Metabolic Trajectory of Liver Aging and the Effect of Fufang Zhenzhu Tiaozhi on Aging Mice. Duosheng Luo, et al. Front Pharmacol. 2019;10:926. PMC6722462, Figure 5
Pathway figure: Metabolite pathway analysis with Pearson correlation coefficient only edges corresponding to correlations whose similarity was less than 0.5 are shown
